Organism: Bacillus subtilis 168
Source: DBTBS 4.1

Genes; Synonyms; Direction; Genome position; function, COG ID and conserved groups, where given
xtmA; ykxF; +; 1325096..1325893; COG3728L
xtmB; ykxG; +; 1325890..1327191; COG1783R
xkdE; +; 1327195..1328682; COG5518R
xkdF; +; 1328702..1329529
xkdG; +; 1329555..1330490; xkdG-BAC
xkdH; +; 1330892..1331248
xkdI; +; 1331245..1331730
xkdJ; +; 1331743..1332183
xkdK; +; 1332402..1333802
xkdM; +; 1333804..1334247
Operon evidence: Genome analysis
Reference: Wood HE, et al. (1990)
Comments: Wood et al. assume an operon of at least 19 kb, presumably including the downstream genes xkdNOPQRSTUVWX-xepA-xhlAB-xlyA
Binding factor
Regulation; Location; Absolute position; Binding seq.(cis-element); Experimental evidence
Xpf; Positive; ND; ND; ND
McDonnell GE, et al. (1994): DB
Terminator sequence; Absolute position; Position from stop codon; Free energy [kcal/mol]
Downstream of
ATACGCAGACCTTTCTCAGAAAGGTCTGTTTTTTAAAGATGAA >>>>>>>>>> <<<<<<<<<<
xkdM

Regulated operon: xtmAB-xkdEFGHIJKM
